Organism: Saccharomyces cerevisiae S288C
Source: YHTP2008, clusters from affinity purification and mass spectrometry

Subunits:
- BUD32
- CGI121
- GON7
- KAE1

Related known complex: EKC/KEOPS protein complex

Complex: High-throughput cluster 111